OptFlux repository model iAK692: L-Leucine exchange
Organism: an organism that the file does not name
2 reactions.

1. L-leucine transport via diffusion (extracellular to periplasm) (LEUtex)
   L-leucine [cytosol] <-> L-leucine [extra_organism] Closed in the default model.

Boundary reactions, extra_organism, closed by default: L-leucine.